Protein: Irs2 (insulin receptor substrate 2)
Species: Mus musculus
Database: PhosphoSitePlus regulatory sites
Protein type: Adaptor/scaffold; Motility/polarity/chemotaxis
UniProt: P81122

Modified sites with a known effect (15):
- S303 phosphorylation: EFRPRSKsQSSGSSA | function: molecular association, regulation | process: signaling pathway regulation | protein binding: PIK3R1 (disrupted) | PMID 23775122
- S556 phosphorylation: GRPYRRVsGDGAQDL | function: protein degradation | process: cell cycle regulation | PMID 25830382
- S573 phosphorylation: GLRKRTYsLTTPARQ | function: molecular association, regulation | protein binding: 14-3-3 beta (induced) | PMID 22912850
- Y624 phosphorylation: PKVAYNPyPEDYGDI | function: molecular association, regulation | protein binding: INSR (disrupted) | PMID 9195949
- Y628 phosphorylation: YNPYPEDyGDIEIGS | function: molecular association, regulation | protein binding: INSR (disrupted) | PMID 9195949
- Y649 phosphorylation: NLGADDGyMPMTPGA | function: molecular association, regulation; phosphorylation | process: signaling pathway regulation | protein binding: PIK3R1 (induced) | note: promotes GSK3B phosphorylation, regulates aerobic glycolysis | PMID 24811175
- Y671 phosphorylation: NSCKSDDyMPMSPTS | function: molecular association, regulation; phosphorylation | process: signaling pathway regulation | protein binding: PIK3R1 (induced) | note: promotes GSK3B phosphorylation, regulates aerobic glycolysis | PMID 23775122; 24811175
- S675 phosphorylation: SDDYMPMsPTSVSAP | function: molecular association, regulation | process: signaling pathway regulation | protein binding: PIK3R1 (disrupted) | PMID 23775122
- S723 phosphorylation: GGGYKASsPAESSPE | process: signaling pathway regulation | note: insulin-dependent signaling pathway | PMID 23359250; 24614172; 31672472
- Y814 phosphorylation: CSGDNDQyVLMSSPV | function: molecular association, regulation; phosphorylation | process: signaling pathway regulation | protein binding: PIK3R1 (induced) | note: promotes GSK3B phosphorylation, regulates aerobic glycolysis | PMID 24811175
- Y911 phosphorylation: EPKSPGEyINIDFGE | process: signaling pathway regulation | PMID 23775122
- S924 phosphorylation: GEAGTRLsPPAPPLL | function: activity, inhibited | PMID 23901139
- S1098 phosphorylation: TSGLKRLsLMDQVSG | function: protein degradation | process: cell cycle regulation | PMID 25830382
- S1137 phosphorylation: QGGRRRHsSETFSST | function: protein stabilization; molecular association, regulation | process: transcription, induced | protein binding: 14-3-3 gamma (induced) | PMID 23615913
- S1138 phosphorylation: GGRRRHSsETFSSTT | function: protein stabilization; molecular association, regulation | process: transcription, induced | protein binding: 14-3-3 gamma (induced) | PMID 23615913
